RHEA:64084: 2,3,6,8,9-pentahydroxy-1-oxo-3-(2-oxopropyl)-1,2,3,4-tetrahydroanthracene-2-carboxylate + H(+) = 2,3,6,8,9-pentahydroxy-3-(2-oxopropyl)-1,2,3,4-tetrahydroanthracen-1-one + CO2

Participants:
- 2,3,6,8,9-pentahydroxy-1-oxo-3-(2-oxopropyl)-1,2,3,4-tetrahydroanthracene-2-carboxylate: CHEBI:149683; formula C18H15O9, charge -1; SMILES CC(=O)CC1(O)Cc2cc3cc(O)cc(O)c3c(O)c2C(=O)C1(O)C(=O)[O-]
- H(+) [hydron]: CHEBI:15378; formula H, charge 1; SMILES [H+]
- 2,3,6,8,9-pentahydroxy-3-(2-oxopropyl)-1,2,3,4-tetrahydroanthracen-1-one: CHEBI:146216; formula C17H16O7, charge 0; SMILES CC(=O)CC1(O)Cc2cc3cc(O)cc(O)c3c(O)c2C(=O)C1O
- CO2 [carbon dioxide]: CHEBI:16526; formula CO2, charge 0; SMILES O=C=O
Reaction SMILES (left to right): CC(=O)CC1(O)CC2=C/C3=C(C(O)=CC(O)=C3)/C(O)=C\2C(=O)C1(O)C(=O)[O-].[H+]>>CC(=O)CC1(O)CC2=CC3=C(C(O)=CC(O)=C3)C(O)=C2C(=O)C1O.O=C=O
Status: approved, chemically balanced.
Comment: This reaction can occur spontaneously.

Literature: PMID:21866960
